# WDR5 (WD repeat domain 5)

Organism: Homo sapiens
Source: PhosphoSitePlus regulatory sites

Modified sites with a known effect (3):
- S49 phosphorylation: AGHTKAVsSVKFSPN | domain WD40 | process: cell differentiation, induced; transcription, induced | note: myogenesis indeced | PMID 31072927
- K207 monomethylation: TASGQCLkTLIDDDN | process: carcinogenesis, induced; cell motility, induced; cell growth, induced | PMID 30226578
- K325 monomethylation: SAALENDkTIKLWKS | process: carcinogenesis, induced; cell motility, induced; cell growth, induced | PMID 30226578

Protein type: Adaptor/scaffold
UniProt: P61964
